Text mining of the figure suggests these Homo sapiens genes: TRIM25, CYLD, USP4, RNF125, TRAF3, TBK1

Caption: RLR Signaling pathway. RLR family contains of RIG-I, MDA5, and LGP2. RIG-I and MDA5 recognize viruses differentially. RIG-I recognizes SeV, VSV, RSV, NDV, EBV, and JEV, whereas MDA5 recognizes viruses of picornavirus family members. After virus infection, long viral dsRNA or short dsRNA activates MDA5 or RIG-I, respectively, and they undergo conformational change to obtain an open confirmation and their CARD domain interacts with CARD domain of IPS-1 localized in mitochondria and peroxisomes to start signaling. Mitochondrial IPS-1 signaling leads to activation of NF-κB and RF3/IRF7 resulting in the production of type I interferons and proinflammatory cytokines, whereas peroxisomal IPS-1 activates IRF1- and IRF3-dependent signaling leading to interferon stimulatory genes (ISGs) expression. LGP2 is a positive regulator of RIG-I and MDA5. RIG-I signaling is also positively regulated by Trim25 and RIPLET, whereas it is negatively regulated by CYLD, USP4, and RNF125.
Paper: Microbial Sensing by Toll-Like Receptors and Intracellular Nucleic Acid Sensors. Surya Pandey, et al. Cold Spring Harb Perspect Biol. 2015 Jan;7(1):a016246. PMC4292165, F3
Pathway figure: RLR Signaling pathway
